EC 2.4.2.7, adenine phosphoribosyltransferase (SABIO-RK enzyme)
Other names: adenine phosphoribosylpyrophosphate transferase; AMP:diphosphate phospho-D-ribosyltransferase; AMP pyrophosphorylase; transphosphoribosidase; APRT; AMP-pyrophosphate phosphoribosyltransferase; adenosine phosphoribosyltransferase; adenylate pyrophosphorylase; adenylic pyrophosphorylase
Class: Transferases > Glycosyltransferases > Pentosyltransferases

Reactions measured:
- Diphosphate + AMP <-> Adenine + 5-Phospho-alpha-D-ribose 1-diphosphate
- Diphosphate + 1-(5'-Phosphoribosyl)-5-amino-4-imidazolecarboxamide <-> 5-Phospho-alpha-D-ribose 1-diphosphate + 5-Amino-4-imidazolecarboxyamide
- 5-Phospho-alpha-D-ribose 1-diphosphate + N6-(delta2-Isopentenyl)-adenine <-> Diphosphate + N6-(delta2-Isopentenyl)-adenosine 5'-monophosphate
- 5-Phospho-alpha-D-ribose 1-diphosphate + Kinetin <-> Diphosphate + N6-furfuryladenosine 5'-phosphate
- 5-Phospho-alpha-D-ribose 1-diphosphate + 6-Benzylaminopurine <-> Diphosphate + 6-Benzylaminopurine riboside monophosphate